Eif3d (MGI:MGI:1933181)
Organism: Mus musculus
Type: Gene Ontology causal activity model

Other statements:
- Eif3d (part of eukaryotic translation initiation factor 3 complex, eIF3m) [PMID 24003236]